ZIF-8 metal-organic framework
Rattus norvegicus, Comparative Toxicogenomics Database, MeSH C000715613

ZIF-8 metal-organic framework affects the expression of mRNA:
- Il1b (PMID 39777998)

Effects on cell and tissue processes:
- ZIF-8 metal-organic framework results in increased astrocyte activation, in CA1 Region, Hippocampal (PMID 39777998)
- ZIF-8 metal-organic framework results in increased astrocyte activation, in CA3 Region, Hippocampal (PMID 39777998)
- ZIF-8 metal-organic framework results in increased detection of oxidative stress, in Brain (PMID 39777998)
- [ZIF-8 metal-organic framework results in increased detection of oxidative stress] which results in increased abundance of Malondialdehyde, in Brain (PMID 39777998)
- ZIF-8 metal-organic framework results in increased neuron death, in CA1 Region, Hippocampal (PMID 39777998)
- ZIF-8 metal-organic framework results in increased neuron death, in CA3 Region, Hippocampal (PMID 39777998)
